Hydrogen sulfide biosynthesis in Bacillus anthracis (strain A0248)

Class: Sulfur metabolism

Sub-pathway: sulfite from sulfate
Member: Adenosine 5'-phosphosulfate reductase, gene cysH (BAA_1510), UniProt C3P516, EC 1.8.4.10
  [thioredoxin]-disulfide + sulfite + AMP + 2 H(+) = adenosine 5'-phosphosulfate + [thioredoxin]-dithiol [RHEA:21976]
  Cofactors: [4Fe-4S] cluster
  Location: Cytoplasm
  Evidence for the pathway: by sequence model
Step 1 of 3: Sulfate adenylyltransferase, gene sat (BAA_1511), UniProt C3P517, EC 2.7.7.4
  sulfate + ATP + H(+) = adenosine 5'-phosphosulfate + diphosphate [RHEA:18133]
  Evidence for the pathway: by sequence model
